# Kaposi sarcoma-associated herpesvirus infection
KEGG reference pathway map05167
Class: Human Diseases > Infectious disease: viral

Kaposi sarcoma-associated herpesvirus (KSHV), also known as human herpesvirus 8 (HHV-8), is the most recently identified human tumor virus, and is associated with the pathogenesis of Kaposi's sarcoma (KS), primary effusion lymphoma (PEL), and Multicentric Castleman's disease (MCD). Like all other herpesviruses, KSHV displays two modes of life cycle, latency and lytic replication, which are characterized by the patterns of viral gene expression. Genes expressed in latency (LANA, v-cyclin, v-FLIP, Kaposins A, B and C and viral miRNAs) are mainly thought to facilitate the establishment of life long latency in its host and survival against the host innate, and adaptive immune surveillance mechanisms. Among the viral proteins shown to be expressed during lytic replication are potent signaling molecules such as vGPCR, vIL6, vIRFs, vCCLs, K1 and K15, which have been implicated experimentally in the angiogenic and inflammatory phenotype observed in KS lesions. Several of these latent viral and lytic proteins are known to transform host cells, linking KSHV with the development of severe human malignancies.

Interactions and regulation:
Key: -> activation, -| inhibition, => induced expression, =| repressed expression, --- binding, -+- dissociation, ..> indirect effect, -/- lost interaction, ... state change.
KIE1 -| IRF7 (indirect effect)
IRF7 -> IRF7; the complex of IRF7 + IRF3 (indirect effect)
IRF7 => IFNA
the complex of IRF7 + IRF3 -> EP300
EP300 => IFNB
KIE2 -| IRF7
ORF4 -| C3
TLR3 -> TRIF
TRIF -> TRAF3
TRAF3 -> the complex of TBK1 + IKBKE
the complex of TBK1 + IKBKE -> IRF7; IRF3 (phosphorylation)
IRF3 -> IRF3 (indirect effect)
IRF3 -> EP300
vIRF1/vIRF2 -| IRF3
vIRF2 -| IRF9
IRF9 => IRF7; EIF2AK2
vIRF3 -| IRF7
K8 -| IRF3
K4 -| CCR5; CCR1
K4 -> CCR3
K4.1 -> CCR4
IFNB/IFNA -> IFNAR1/IFNAR2
IFNAR1/IFNAR2 -> JAK1; TYK2
JAK1 -> the complex of STAT2 + STAT1
the complex of STAT2 + STAT1 --- IRF9
TYK2 -> the complex of STAT2 + STAT1
TNFRSF6 -> FADD
FADD -> CASP8
CASP8 -> BID
BID -> BAX; BAK
BAK -> CYC (indirect effect)
CYC -> BAX (indirect effect)
CYC -> CASP9
CASP9 -> CASP3
vBCL2 -| BAX
P38 --- K12; MAP2K6; MAPKAPK2
MAPKAPK2 -| TTP (phosphorylation)
TTP -> IL6; CSF2 (indirect effect)
vIAP -| CASP3
MAP2K6 --- MAPKAPK2
P38 -> MAPKAPK2 (phosphorylation)
K12 --- MAPKAPK2
K6/K4 -> CCR8
TNFRSF1A -> TRADD
TRADD -> TRAF2
TRAF2 -> IKBKA/IKBKB/IKBKG
IKBKA/IKBKB/IKBKG phosphorylates NFKBIA
MIR1 -| MHC1
K15 -> TRAF2
vBCL2 -| the complex of ATG14L + PIK3C3 + BECN
the complex of ATG14L + PIK3C3 + BECN -> MAP1LC
vFLIP -| CASP8; ATG3
vFLIP -> TRAF2; IKBKA/IKBKB/IKBKG
ATG3 -> MAP1LC
NFKB1/RELA -+- NFKBIA
vIRF1/vIRF3 -| TP53
TP53 => CDKN1A
CDKN1A -| CDK4/CDK6
CDK4/CDK6 phosphorylates RB1
RB1 -+- transcription factor E2F1/transcription factor E2F2/transcription factor E2F3
vCyclin -> CDK4/CDK6
MIR2 -| MHC1; IFNGR1; ICAM1; CD86; MIC; CLEC2B
vLANA -| TP53
vLANA -> RB1
vGPCR -> GNB1 group (GNB1, GNB2, GNB3, GNB4, GNB5, GNG2, GNG3, GNG4, GNG5, GNG7, GNG8, GNG10, GNG11, GNG12, GNG13, GNGT1, GNGT2)
GNB1 group -> PIK3CG/PIK3R5_6; HRAS/KRAS/NRAS
HRAS/KRAS/NRAS -> RAF1
RAF1 -> MAP2K1/MAP2K2 (phosphorylation)
MAP2K1/MAP2K2 -> ERK (phosphorylation)
ERK -> HIF1A; FOS/JUN (phosphorylation)
HIF1A => VEGFA; CXCL1_2_3; FGF2; vIL6
FOS/JUN => PDGFB; VEGFA; ANGPT2; CXCL1_2_3; FGF2; vIL6
PIK3CG/PIK3R5_6 -> PREX1 (indirect effect)
PREX1 -> RAC1
RAC1 -> JNK (indirect effect)
JNK -> NFKB1/RELA
NFKB1/RELA => IL6; IL8; CXCL1_2_3; FGF2; vIL6
K14 -> CD200R
the complex of K1 + SYK -> HRAS/KRAS/NRAS; PIK3CA_B_D/PIK3R1_2_3; PLCG2
PIK3CA_B_D/PIK3R1_2_3 -> Phosphatidylinositol-3,4,5-trisphosphate
Phosphatidylinositol-3,4,5-trisphosphate -> AKT
AKT -> MTOR (indirect effect)
AKT -> IKBKA/IKBKB/IKBKG (phosphorylation)
NFKBIA -+- NFKB1/RELA
PLCG2 -> D-myo-Inositol 1,4,5-trisphosphate; Diacylglycerol
D-myo-Inositol 1,4,5-trisphosphate -> ITPR1/ITPR2/ITPR3
ITPR1/ITPR2/ITPR3 -> Calcium cation
Calcium cation -> CALM
CALM --- PPP3C/PPP3R
PPP3C/PPP3R -> NFATC1 group (NFATC1, NFATC2, NFATC3, NFATC4) (dephosphorylation)
NFATC1 group => RCAN1; CXCL1_2_3; FGF2; vIL6
SRC -> K15 (phosphorylation)
K15 -> PLCG1
K15 -> MAP2K4/MAP2K7 (indirect effect)
PLCG1 -> D-myo-Inositol 1,4,5-trisphosphate; Diacylglycerol
MAP2K4/MAP2K7 -> JNK
JNK -> FOS/JUN (phosphorylation)
HCK -> K15 (phosphorylation)
LYN -> K15 (phosphorylation)
vIL6 -> IL6ST
IL6ST -> JAK2
JAK2 -> STAT3
GSK3B -| CTNNB1 (phosphorylation)
CTNNB1 -> TCF7 group (TCF7, TCF7L1, TCF7L2, LEF1)
TCF7 group => JUN; CREB1; CCND1; MYC
vLANA -| GSK3B

Orthologs on the map:
phosphatidylinositol 3-kinase (PIK3C3, VPS34, K00914) [EC 2.7.1.137]: human PIK3C3; budding yeast VPS34
phosphatidylinositol-4,5-bisphosphate 3-kinase catalytic subunit alpha/beta/delta (PIK3CA_B_D, K00922) [EC 2.7.1.153]: human PIK3CA, PIK3CB, PIK3CD, PIK3CG
phosphatidylinositol phospholipase C, gamma-1 (PLCG1, K01116) [EC 3.1.4.11]: human PLCG1
cyclin-dependent kinase 4 (CDK4, K02089) [EC 2.7.11.22]: human CDK4
cyclin-dependent kinase 6 (CDK6, K02091) [EC 2.7.11.22]: human CDK6
catenin beta 1 (CTNNB1, K02105): human CTNNB1
apoptosis regulator BAX (BAX, K02159): human BAX
calmodulin (CALM, K02183): human CALML6, CALML5, CALM1, CALM2, CALM3, CALML3, CALML4; budding yeast CMD1
caspase 3 (CASP3, K02187) [EC 3.4.22.56]: human CASP3
FAS-associated death domain protein (FADD, K02373): human FADD
nuclear factor NF-kappa-B p105 subunit (NFKB1, K02580): human NFKB1
transcription factor 7 (TCF7, TCF-1, K02620): human TCF7
phosphoinositide-3-kinase regulatory subunit alpha/beta/delta (PIK3R1_2_3, K02649): human P3R3URF-PIK3R3, PIK3R5, PIK3R1, PIK3R2, PIK3R3
GTPase HRas (HRAS, K02833): human HRAS
ubiquitin-large subunit ribosomal protein L40e (RP-L40e, RPL40, K02927): human UBA52; budding yeast RPL40A, RPL40B
ubiquitin-small subunit ribosomal protein S27Ae (RP-S27Ae, RPS27A, K02977): human RPS27A; budding yeast RPS31
glycogen synthase kinase 3 beta (GSK3B, K03083) [EC 2.7.11.26]: human GSK3B
tumor necrosis factor receptor superfamily member 1A (TNFRSF1A, TNFR1, K03158): human TNFRSF1A
tumor necrosis factor receptor type 1-associated DEATH domain protein (TRADD, K03171): human TRADD
TNF receptor-associated factor 2 (TRAF2, K03173) [EC 2.3.2.27]: human TRAF2
TNF receptor-associated factor 3 (TRAF3, K03174): human TRAF3
complement component 3 (C3, K03990): human C3
C-C chemokine receptor type 1 (CCR1, CD191, K04176): human CCR1
C-C chemokine receptor type 3 (CCR3, CD193, K04178): human CCR3
C-C chemokine receptor type 4 (CCR4, CD194, K04179): human CCR4
C-C chemokine receptor type 5 (CCR5, CD195, K04180): human CCR5
C-C chemokine receptor type 8 (CCR8, CDw198, K04183): human CCR8
guanine nucleotide-binding protein G(I)/G(S)/G(O) subunit gamma-12 (GNG12, K04347): human GNG12, 648044
serine/threonine-protein phosphatase 2B catalytic subunit (PPP3C, CNA, K04348) [EC 3.1.3.16]: human PPP3CA, PPP3CB, PPP3CC; budding yeast CNA1, CMP2
RAF proto-oncogene serine/threonine-protein kinase (RAF1, K04366) [EC 2.7.11.1]: human RAF1
mitogen-activated protein kinase kinase 1 (MAP2K1, MEK1, K04368) [EC 2.7.12.2]: human MAP2K1
mitogen-activated protein kinase kinase 2 (MAP2K2, MEK2, K04369) [EC 2.7.12.2]: human MAP2K2
mitogen-activated protein kinase 1/3 (ERK, MAPK1_3, K04371) [EC 2.7.11.24]: human MAPK1, MAPK3; budding yeast FUS3, KSS1
Myc proto-oncogene protein (MYC, K04377): human MYC
proto-oncogene protein c-fos (FOS, K04379): human FOS
tumor necrosis factor receptor superfamily member 6 (TNFRSF6, FAS, K04390): human FAS
Ras-related C3 botulinum toxin substrate 1 (RAC1, K04392): human RAC1
caspase 8 (CASP8, K04398) [EC 3.4.22.61]: human CASP8
caspase 9 (CASP9, K04399) [EC 3.4.22.62]: human CASP9
mitogen-activated protein kinase kinase 4 (MAP2K4, MKK4, K04430) [EC 2.7.12.2]: human MAP2K4
mitogen-activated protein kinase kinase 7 (MAP2K7, MKK7, K04431) [EC 2.7.12.2]: human MAP2K7
mitogen-activated protein kinase kinase 6 (MAP2K6, MKK6, K04433) [EC 2.7.12.2]: human MAP2K6
mitogen-activated protein kinase 8/9/10 (c-Jun N-terminal kinase) (JNK, K04440) [EC 2.7.11.24]: human MAPK8, MAPK9, MAPK10
p38 MAP kinase (P38, K04441) [EC 2.7.11.24]: human MAPK14, MAPK11, MAPK13, MAPK12; budding yeast HOG1
mitogen-activated protein kinase-activated protein kinase 2 (MAPKAPK2, K04443) [EC 2.7.11.1]: human MAPKAPK2
nuclear factor of activated T-cells, cytoplasmic 1 (NFATC1, NFAT2, K04446): human NFAT5, NFATC1, NFATC2, NFATC3, NFATC4
Janus kinase 2 (JAK2, K04447) [EC 2.7.10.2]: human JAK2
transcription factor AP-1 (JUN, K04448): human JUN
tumor protein p53 (TP53, P53, K04451): human TP53
RAC serine/threonine-protein kinase (AKT, K04456) [EC 2.7.11.1]: human AKT3, AKT1, AKT2
inhibitor of nuclear factor kappa-B kinase subunit alpha (IKBKA, IKKA, K04467) [EC 2.7.11.10]: human CHUK
transcription factor 7-like 1 (TCF7L1, K04490): human TCF7L1
transcription factor 7-like 2 (TCF7L2, K04491): human TCF7L2
lymphoid enhancer-binding factor 1 (LEF1, K04492): human LEF1
E1A/CREB-binding protein (EP300, CREBBP, K04498) [EC 2.3.1.48]: human CREBBP, EP300
G1/S-specific cyclin-D1 (CCND1, K04503): human CCND1
guanine nucleotide-binding protein G(I)/G(S)/G(T) subunit beta-1 (GNB1, K04536): human GNB1; budding yeast STE4
guanine nucleotide-binding protein G(I)/G(S)/G(T) subunit beta-2 (GNB2, K04537): human GNB2
guanine nucleotide-binding protein subunit beta-4 (GNB4, K04538): human GNB4
guanine nucleotide-binding protein subunit beta-5 (GNB5, K04539): human GNB5
guanine nucleotide-binding protein G(I)/G(S)/G(O) subunit gamma-3 (GNG3, K04540): human GNG3
guanine nucleotide-binding protein G(I)/G(S)/G(O) subunit gamma-4 (GNG4, K04541): human GNG4
guanine nucleotide-binding protein G(I)/G(S)/G(O) subunit gamma-5 (GNG5, K04542): human GNG5
guanine nucleotide-binding protein G(I)/G(S)/G(O) subunit gamma-7 (GNG7, K04543): human GNG7
guanine nucleotide-binding protein G(I)/G(S)/G(O) subunit gamma-8 (GNG8, K04544): human GNG8
guanine nucleotide-binding protein G(I)/G(S)/G(O) subunit gamma-10 (GNG10, K04545): human GNG10
guanine nucleotide-binding protein G(I)/G(S)/G(O) subunit gamma-11 (GNG11, K04546): human GNG11
guanine nucleotide-binding protein G(I)/G(S)/G(O) subunit gamma-13 (GNG13, K04547): human GNG13
guanine nucleotide-binding protein G(T) subunit gamma-T1 (GNGT1, K04548): human GNGT1
guanine nucleotide-binding protein G(I)/G(S)/G(O) subunit gamma-T2 (GNGT2, K04549): human GNGT2
signal transducer and activator of transcription 3 (STAT3, K04692): human STAT3
interferon regulatory factor 9 (IRF9, ISGF3G, K04693): human IRF9
BH3 interacting domain death agonist (BID, K04726): human BID
NF-kappa-B inhibitor alpha (NFKBIA, K04734): human NFKBIA
transcription factor p65 (RELA, K04735): human RELA
inositol 1,4,5-triphosphate receptor type 1 (ITPR1, K04958): human ITPR1
inositol 1,4,5-triphosphate receptor type 2 (ITPR2, K04959): human ITPR2
inositol 1,4,5-triphosphate receptor type 3 (ITPR3, K04960): human ITPR3
interleukin 6 signal transducer (IL6ST, GP130, K05060): human IL6ST
interferon receptor 1 (IFNAR1, K05130): human IFNAR1
interferon receptor 2 (IFNAR2, K05131): human IFNAR2
interferon gamma receptor 1 (IFNGR1, CD119, K05132): human IFNGR1
toll-like receptor 3 (TLR3, CD283, K05401): human TLR3
interleukin 6 (IL6, K05405): human IL6
TANK-binding kinase 1 (TBK1, K05410) [EC 2.7.11.10]: human TBK1
interferon regulatory factor 3 (IRF3, K05411): human IRF3
CD86 antigen (CD86, K05413): human CD86
interferon alpha (IFNA, K05414): human IFNA1, IFNA2, IFNA4, IFNA5, IFNA6, IFNA7, IFNA8, IFNA10, IFNA13, IFNA14, IFNA16, IFNA17, IFNA21
interferon beta (IFNB, K05415): human IFNB1
granulocyte-macrophage colony-stimulating factor (CSF2, GMCSF, K05427): human CSF2
vascular endothelial growth factor A (VEGFA, K05448): human VEGFA
angiopoietin 2 (ANGPT2, K05466): human ANGPT2
C-X-C motif chemokine 1/2/3 (CXCL1_2_3, GRO, K05505): human CXCL1, CXCL2, CXCL3
tyrosine-protein kinase Src (SRC, K05704) [EC 2.7.10.2]: human SRC
toll-like receptor adapter molecule 1 (TRIF, K05842): human TICAM1
tyrosine-protein kinase Lyn (LYN, K05854) [EC 2.7.10.2]: human LYN
spleen tyrosine kinase (SYK, K05855) [EC 2.7.10.2]: human SYK
phosphatidylinositol phospholipase C, gamma-2 (PLCG2, K05859) [EC 3.1.4.11]: human PLCG2
cyclic AMP-responsive element-binding protein 1 (CREB1, K05870): human CREB1
serine/threonine-protein phosphatase 2B regulatory subunit (PPP3R, CNB, K06268): human CHP1, PPP3R1, PPP3R2, CHP2; budding yeast CNB1
intercellular adhesion molecule 1 (ICAM1, CD54, K06490): human ICAM1
retinoblastoma-associated protein (RB1, K06618): human RB1
transcription factor E2F3 (K06620): human E2F1, E2F3
cyclin-dependent kinase inhibitor 1A (CDKN1A, P21, K06625): human CDKN1A
MHC class I antigen (MHC1, K06751): human HLA-A, HLA-B, HLA-C, HLA-E, HLA-F, HLA-G
serine/threonine-protein kinase mTOR (MTOR, FRAP, K07203) [EC 2.7.11.1]: human MTOR; budding yeast TOR1, TOR2
inhibitor of nuclear factor kappa-B kinase subunit beta (IKBKB, IKKB, K07209) [EC 2.7.11.10]: human IKBKB
inhibitor of nuclear factor kappa-B kinase subunit gamma (IKBKG, IKKG, K07210): human IKBKG
inhibitor of nuclear factor kappa-B kinase subunit epsilon (IKBKE, IKKE, K07211) [EC 2.7.11.10]: human IKBKE
guanine nucleotide-binding protein G(I)/G(S)/G(T) subunit beta-3 (GNB3, K07825): human GNB3
guanine nucleotide-binding protein G(I)/G(S)/G(O) subunit gamma-2 (GNG2, K07826): human GNG2
GTPase KRas (KRAS, KRAS2, K07827): human KRAS; budding yeast RAS2, RAS1
GTPase NRas (NRAS, K07828): human NRAS
MHC class I-related protein (MIC, K07985): human MICA, MICB
hypoxia-inducible factor 1 alpha (HIF1A, K08268): human HIF1A
beclin (BECN, VPS30, K08334): human BECN2, BECN1; budding yeast VPS30
ubiquitin-like-conjugating enzyme ATG3 (ATG3, K08343): human ATG3; budding yeast ATG3
cytochrome c (CYC, K08738): human CYCS; budding yeast CYC7, CYC1
ubiquitin B/C (UBB_C, K08770): human UBB, UBC; budding yeast UBI4
hemopoietic cell kinase (HCK, K08893) [EC 2.7.10.2]: human HCK
transcription factor E2F2 (K09389): human E2F2
interferon regulatory factor 7 (IRF7, K09447): human IRF7
interleukin 8 (IL8, CXCL8, K10030): human CXCL8
C-type lectin domain family 2 member B (CLEC2B, K10071): human CLEC2B
microtubule-associated protein 1 light chain (MAP1LC, K10435): human MAP1LC3BP1, MAP1LC3C, MAP1LC3B2, MAP1LC3B, MAP1LC3A
Janus kinase 1 (JAK1, K11217) [EC 2.7.10.2]: human JAK1
non-receptor tyrosine-protein kinase TYK2 (TYK2, K11219) [EC 2.7.10.2]: human TYK2
signal transducer and activator of transcription 1 (STAT1, K11220): human STAT1
signal transducer and activator of transcription 2 (STAT2, K11221): human STAT2
prostaglandin-endoperoxide synthase 2 (PTGS2, COX2, K11987) [EC 1.14.99.1]: human PTGS2
phosphatidylinositol-3,4,5-trisphosphate-dependent Rac exchanger 1 protein (PREX1, K12365): human PREX1
Bcl-2 homologous antagonist/killer (BAK, BAK1, K14021): human BAK1
tristetraprolin (TTP, K15308): human ZFP36
eukaryotic translation initiation factor 2-alpha kinase 2 (EIF2AK2, K16195) [EC 2.7.11.1]: human EIF2AK2
nuclear factor of activated T-cells, cytoplasmic 2 (NFATC2, NFAT1, K17332): human NFATC2
nuclear factor of activated T-cells, cytoplasmic 3 (NFATC3, NFAT4, K17333): human NFATC3
nuclear factor of activated T-cells, cytoplasmic 4 (NFATC4, NFAT3, K17334): human NFATC4
platelet-derived growth factor subunit B (PDGFB, K17386): human PDGFB
transcription factor E2F1 (K17454): human E2F1
beclin 1-associated autophagy-related key regulator (ATG14L, ATG14, K17889): human ATG14
calcipressin-1 (RCAN1, MCIP1, K17901): human RCAN1
fibroblast growth factor 2 (FGF2, K18497): human FGF2
phosphatidylinositol-4,5-bisphosphate 3-kinase catalytic subunit gamma (PIK3CG, K21289) [EC 2.7.1.153]: human PIK3CG
phosphoinositide-3-kinase regulatory subunit 5/6 (PIK3R5_6, K21290): human PIK3R6, PIK3R5
KSHV complement control protein (ORF4, K21649)
KSHV transcription activator ORF50 (KIE1, ORF50, K21650)
KSHV signal transducing membrane protein (K15, K21651)
KSHV interferon regulatory factor-like protein 3 (vIRF3, K21652)
KSHV interferon regulatory factor-like protein 1 (vIRF1, K9, K21653)
KSHV interferon regulatory factor-like protein 2 (vIRF2, K11, K21654)
KSHV E3 SUMO-protein ligase K-bZIP (K8, K21655)
KSHV protein K12 (K12, K21656)
KSHV macrophage inflammatory protein 2 (K4, K21657)
KSHV protein vCCL3 (K4.1, K21658)
KSHV protein K6 (K6, K21659)
KSHV apoptosis regulator BCL2 homolog (vBCL2, ORF16, K21660)
KSHV inhibitor of apoptosis protein (vIAP, K7, K21661)
KSHV FLICE inhibitory protein (vFLIP, K13, K21662)
KSHV cyclin homolog (vCyclin, ORF72, K21663)
KSHV latency-associated nuclear antigen (vLANA, ORF73, K21664)
KSHV E3 ubiquitin-protein ligase MIR1 (MIR1, K3, K21665) [EC 2.3.2.36]
KSHV E3 ubiquitin-protein ligase MIR2 (MIR2, K5, K21666) [EC 2.3.2.36]
KSHV G-protein coupled receptor (vGPCR, K21667)
cell surface glycoprotein CD200 receptor (CD200R, K21668): human CD200R1, CD200R1L
KSHV protein K1 (K1, K21669)
KSHV interleukin 6 (vIL6, K2, K21670)
KSHV transcription activator ORF45 (KIE2, ORF45, K21859)
KSHV OX-2 membrane glycoprotein (K14, K21860)

Compounds:
Calcium cation (C00076)
Diacylglycerol (C00165)
Phosphatidylethanolamine (C00350)
D-myo-Inositol 1,4,5-trisphosphate (C01245)
Phosphatidylinositol-3,4,5-trisphosphate (C05981)

Network elements (human):
KSHV vGPCR to GNB/G-ERK signaling pathway (N00157)
KSHV vGPCR to GNB/G-PI3K-AKT signaling pathway (N00158)
KSHV K1 to PI3K signaling pathway (N00159)
KSHV K1 to RAS-ERK signaling pathway (N00160)
KSHV vIRF1/2 to TLR3-IRF3 signaling pathway (N00161)
KSHV vIRF3 to TLR3-IRF7 signaling pathway (N00162)
KSHV KIE1/2 to TLR3-IRF7 signaling pathway (N00163)
KSHV vBCL2 to crosstalk between extrinsic and intrinsic apoptotic pathways (N00164)
KSHV vIAP to crosstalk between extrinsic and intrinsic apoptotic pathways (N00165)
KSHV vFLIP to crosstalk between extrinsic and intrinsic apoptotic pathways (N00166)
KSHV vIRF1/3 to p21-cell cycle G1/S (N00167)
KSHV vCyclin to cell cycle G1/S (N00168)
KSHV LANA to p21-cell cycle G1/S (N00169)
KSHV LANA to cell cycle G1/S (N00170)
KSHV vFLIP to NFKB signaling pathway (N00171)
KSHV K15 to PLCG-calcineurin signaling pathway (N00172)
KSHV K15 to TNF-NFKB signaling pathway (N00173)
KSHV vFLIP to TNF-NFKB signaling pathway (N00174)
KSHV LANA to Wnt signaling pathway (N00175)
KSHV vFLIP to autophagy-vesicle elongation (N00176)
KSHV vBCL2 to autophagy-vesicle nucleation (N00177)
KSHV vGPCR to GNB/G-PI3K-JNK signaling pathway (N00178)
KSHV K1 to PI3K-NFKB signaling pathway (N00179)
KSHV K1 to PLCG-calcineurin signaling pathway (N00180)
KSHV vIL-6 to Jak-STAT signaling pathway (N00181)
KSHV MIR1/2 to antigen processing and presentation by MHC class I molecules (N00184)
KSHV MIR2 to cell surface molecule-endocytosis (N00185)
KSHV Kaposin B to p38 signaling pathway (N00187)
KSHV K15 to JNK signaling pathway (N00189)
KSHV vCCL2 to CCR signaling pathway (N00212)
KSHV Kaposin to alternative pathway of complement cascade (N00213)
KSHV vIRF2 to IFN signaling pathway (N00261)
KSHV vCCL1/2/3 to CCR signaling pathway (N00462)
KSHV Kaposin to classical/Lectin pathway of complement cascade, C4b breakdown (N01527)
KSHV Kaposin to alternative pathway of complement cascade, C3b breakdown (N01528)

Diseases:
Kaposi sarcoma (H00041)

Related pathways:
MAPK signaling pathway (map04010)
NF-kappa B signaling pathway (map04064)
Cell cycle (map04110)
p53 signaling pathway (map04115)
Autophagy - animal (map04140)
Endocytosis (map04144)
PI3K-Akt signaling pathway (map04151)
Apoptosis (map04210)
Wnt signaling pathway (map04310)
Complement and coagulation cascades (map04610)
Toll-like receptor signaling pathway (map04620)
JAK-STAT signaling pathway (map04630)
Natural killer cell mediated cytotoxicity (map04650)
TNF signaling pathway (map04668)

References:
Lee HR et al. Modulation of Immune System by Kaposi's Sarcoma-Associated Herpesvirus: Lessons from Viral Evasion Strategies. Front Microbiol 3:44 (2012) doi:10.3389/fmicb.2012.00044
Liang C et al. Immune evasion in Kaposi's sarcoma-associated herpes virus associated oncogenesis. Semin Cancer Biol 18:423-36 (2008) doi:10.1016/j.semcancer.2008.09.003
Cai Q et al. Molecular biology of Kaposi's sarcoma-associated herpesvirus and related oncogenesis. Adv Virus Res 78:87-142 (2010) doi:10.1016/B978-0-12-385032-4.00003-3
Rezaee SA et al. Kaposi's sarcoma-associated herpesvirus immune modulation: an overview. J Gen Virol 87:1781-804 (2006) doi:10.1099/vir.0.81919-0
Areste C and Blackbourn DJ. Modulation of the immune system by Kaposi's sarcoma-associated herpesvirus. Trends Microbiol 17:119-29 (2009) doi:10.1016/j.tim.2008.12.001
Mark L et al. Kaposi's sarcoma-associated herpes virus complement control protein: KCP--complement inhibition and more. Mol Immunol 44:11-22 (2007) doi:10.1016/j.molimm.2006.06.018
Weber KS et al. Selective recruitment of Th2-type cells and evasion from a cytotoxic immune response mediated by viral macrophage inhibitory protein-II.
Stine JT et al. KSHV-encoded CC chemokine vMIP-III is a CCR4 agonist, stimulates angiogenesis, and selectively chemoattracts TH2 cells. Blood 95:1151-7 (2000)
Schulz TF and Cesarman E. Kaposi Sarcoma-associated Herpesvirus: mechanisms of oncogenesis. Curr Opin Virol 14:116-28 (2015) doi:10.1016/j.coviro.2015.08.016
Endres MJ et al. The Kaposi's sarcoma-related herpesvirus (KSHV)-encoded chemokine vMIP-I is a specific agonist for the CC chemokine receptor (CCR)8. J Exp Med 189:1993-8 (1999) doi:10.1084/jem.189.12.1993
Choi YB and Nicholas J. Autocrine and paracrine promotion of cell survival and virus replication by human herpesvirus 8 chemokines. J Virol 82:6501-13 (2008) doi:10.1128/JVI.02396-07
McCormick C and Ganem D. The kaposin B protein of KSHV activates the p38/MK2 pathway and stabilizes cytokine mRNAs. Science 307:739-41 (2005) doi:10.1126/science.1105779
Wang HW and Boshoff C. Linking Kaposi virus to cancer-associated cytokines. Trends Mol Med 11:309-12 (2005) doi:10.1016/j.molmed.2005.06.002
Jarviluoma A and Ojala PM. Cell signaling pathways engaged by KSHV. Biochim Biophys Acta 1766:140-58 (2006) doi:10.1016/j.bbcan.2006.05.001
Wang HW et al. Characterization of an anti-apoptotic glycoprotein encoded by Kaposi's sarcoma-associated herpesvirus which resembles a spliced variant of human survivin. EMBO J 21:2602-15 (2002) doi:10.1093/emboj/21.11.2602
Djerbi M et al. The inhibitor of death receptor signaling, FLICE-inhibitory protein defines a new class of tumor progression factors. J Exp Med 190:1025-32 (1999) doi:10.1084/jem.190.7.1025
Chaudhary PM et al. Modulation of the NF-kappa B pathway by virally encoded death effector domains-containing proteins. Oncogene 18:5738-46 (1999) doi:10.1038/sj.onc.1202976
Field N et al. KSHV vFLIP binds to IKK-gamma to activate IKK. J Cell Sci 116:3721-8 (2003) doi:10.1242/jcs.00691
Mesri EA et al. Kaposi's sarcoma and its associated herpesvirus. Nat Rev Cancer 10:707-19 (2010) doi:10.1038/nrc2888
Ishido S et al. Downregulation of major histocompatibility complex class I molecules by Kaposi's sarcoma-associated herpesvirus K3 and K5 proteins. J Virol 74:5300-9 (2000) doi:10.1128/JVI.74.11.5300-5309.2000
Li Q et al. Downregulation of gamma interferon receptor 1 by Kaposi's sarcoma-associated herpesvirus K3 and K5. J Virol 81:2117-27 (2007) doi:10.1128/JVI.01961-06
Thomas M et al. Down-regulation of NKG2D and NKp80 ligands by Kaposi's sarcoma-associated herpesvirus K5 protects against NK cell cytotoxicity. Proc Natl Acad Sci U S A 105:1656-61 (2008) doi:10.1073/pnas.0707883105
Coscoy L and Ganem D. A viral protein that selectively downregulates ICAM-1 and B7-2 and modulates T cell costimulation. J Clin Invest 107:1599-606 (2001) doi:10.1172/JCI12432
Pratt ZL and Sugden B. How human tumor viruses make use of autophagy. Cells 1:617-30 (2012) doi:10.3390/cells1030617
Schulz TF and Moore PS. Kaposi's sarcoma-associated herpesvirus: a new human tumor virus, but how? Trends Microbiol 7:196-200 (1999) doi:10.1016/S0966-842X(99)01495-X
Moore PS and Chang Y. Antiviral activity of tumor-suppressor pathways: clues from molecular piracy by KSHV. Trends Genet 14:144-50 (1998) PMID:9594662
Verma SC and Robertson ES. Molecular biology and pathogenesis of Kaposi sarcoma-associated herpesvirus. FEMS Microbiol Lett 222:155-63 (2003) doi:10.1016/S0378-1097(03)00261-1
Jenner RG and Boshoff C. The molecular pathology of Kaposi's sarcoma-associated herpesvirus. Biochim Biophys Acta 1602:1-22 (2002) doi:10.1016/S0304-419X(01)00040-3
Foster-Cuevas M et al. Human herpesvirus 8 K14 protein mimics CD200 in down-regulating macrophage activation through CD200 receptor. J Virol 78:7667-76 (2004) doi:10.1128/JVI.78.14.7667-7676.2004
Sodhi A et al. The Kaposi's sarcoma-associated herpes virus G protein-coupled receptor up-regulates vascular endothelial growth factor expression and secretion through mitogen-activated protein kinase and p38 pathways acting on hypoxia-inducible factor 1alpha. Cancer Res 60:4873-80 (2000)
Abere B and Schulz TF. KSHV non-structural membrane proteins involved in the activation of intracellular signaling pathways and the pathogenesis of Kaposi's sarcoma. Curr Opin Virol 20:11-19 (2016) doi:10.1016/j.coviro.2016.07.008
Sodhi A et al. Viral hijacking of G-protein-coupled-receptor signalling networks. Nat Rev Mol Cell Biol 5:998-1012 (2004) doi:10.1038/nrm1529
Montaner S. Akt/TSC/mTOR activation by the KSHV G protein-coupled receptor: emerging insights into the molecular oncogenesis and treatment of Kaposi's sarcoma. Cell Cycle 6:438-43 (2007) doi:10.4161/cc.6.4.3843
Bala K et al. Kaposi's sarcoma herpesvirus K15 protein contributes to virus-induced angiogenesis by recruiting PLCgamma1 and activating NFAT1-dependent RCAN1 expression. PLoS Pathog 8:e1002927 (2012) doi:10.1371/journal.ppat.1002927
Lagunoff M et al. Deregulated signal transduction by the K1 gene product of Kaposi's sarcoma-associated herpesvirus. Proc Natl Acad Sci U S A 96:5704-9 (1999) doi:10.1073/pnas.96.10.5704
Sousa-Squiavinato AC et al. Biology and oncogenicity of the Kaposi sarcoma herpesvirus K1 protein. Rev Med Virol 25:273-85 (2015) doi:10.1002/rmv.1843
Havemeier A et al. Activation of NF-kappaB by the Kaposi's sarcoma-associated herpesvirus K15 protein involves recruitment of the NF-kappaB-inducing kinase, IkappaB kinases, and phosphorylation of p65. J Virol 88:13161-72 (2014) doi:10.1128/JVI.01766-14
Brinkmann MM et al. Modulation of host gene expression by the K15 protein of Kaposi's sarcoma-associated herpesvirus. J Virol 81:42-58 (2007) doi:10.1128/JVI.00648-06
Wang L et al. Immortalization of primary endothelial cells by the K1 protein of Kaposi's sarcoma-associated herpesvirus. Cancer Res 66:3658-66 (2006) doi:10.1158/0008-5472.CAN-05-3680
Morris VA et al. The KSHV viral IL-6 homolog is sufficient to induce blood to lymphatic endothelial cell differentiation. Virology 428:112-20 (2012) doi:10.1016/j.virol.2012.03.013
Purushothaman P et al. Molecular biology of KSHV lytic reactivation. Viruses 7:116-53 (2015) doi:10.3390/v7010116
Fujimuro M and Hayward SD. Manipulation of glycogen-synthase kinase-3 activity in KSHV-associated cancers. J Mol Med (Berl) 82:223-31 (2004) doi:10.1007/s00109-003-0519-7
Purushothaman P et al. KSHV Genome Replication and Maintenance. Front Microbiol 7:54 (2016) doi:10.3389/fmicb.2016.00054
PubMed ids linked to this entry: 10318948, 10354594, 10377196, 10510092, 10523854, 10666184, 10799607, 10987301, 11413168, 11500830, 11960692, 12032073, 12770701, 12890756, 14991150, 15220441, 15573137, 15692053, 15967719, 16585191, 16760382, 16828973, 16905191, 17050609, 17166914, 17329974, 18230726, 18434408, 18948197, 19230674, 20865011, 21040832, 22403573, 22521915, 23028325, 24710493, 25187543, 25594835, 26192396, 26431609, 26870016, 27518127, 9594662
